Comprehensive analysis of central carbon metabolism illuminates connections between nutrient availability, growth rate, and cell morphology in Escherichia coli
Comprehensive analysis of central carbon metabolism illuminates connections between nutrient availability, growth rate, and cell morphology in Escherichia coli. Corey S. Westfall, et al. PLoS Genet. 2018 Feb;14(2):e1007205. PMC5825171, Fig 8

. Proposed pathway linking nutrient levels to cell length and width through the signaling nucleotides cAMP and ppGpp.

Text mining of the figure suggests these Homo sapiens genes: CAMP
